Axon regeneration and glucose homeostasis regulation enabled by gcga Drer
Organism: Danio rerio
Type: Gene Ontology causal activity model
Gene products: gcga

Activities:
1. activity of gcga [mutant phenotype: PMID 42089279]
   is causally upstream of or within glucose homeostasis [mutant phenotype: PMID 42089279]

2. activity of gcga [mutant phenotype: PMID 42089279]
   is causally upstream of or within axon regeneration [mutant phenotype: PMID 42089279]